Pathway: L-valine biosynthesis
Organism: Shewanella baltica (strain OS185)

Class: Amino-acid biosynthesis

Sub-pathway: L-valine from pyruvate
Step 3 of 4: Dihydroxy-acid dehydratase, gene ilvD (Shew185_4007), UniProt A6WTI9, EC 4.2.1.9
  (2R)-2,3-dihydroxy-3-methylbutanoate => 3-methyl-2-oxobutanoate + H2O [RHEA:24809]
  (2R,3R)-2,3-dihydroxy-3-methylpentanoate => (S)-3-methyl-2-oxopentanoate + H2O [RHEA:27694]
  Cofactors: [2Fe-2S] cluster, Mg(2+)
  Function: Functions in the biosynthesis of branched-chain amino acids. Catalyzes the dehydration of (2R,3R)-2,3-dihydroxy-3-methylpentanoate (2,3-dihydroxy-3-methylvalerate) into 2-oxo-3-methylpentanoate (2-oxo-3-methylvalerate) and of (2R)-2,3-dihydroxy-3-methylbutanoate (2,3-dihydroxyisovalerate) into 2-oxo-3-methylbutanoate (2-oxoisovalerate), the penultimate precursor to L-isoleucine and L-valine, respectively.
  Evidence for the pathway: by sequence model
